Biosynthetic pathway of the branched-chain amino acids in bacteria and its feedback regulatory points
Bacterial Branched-Chain Amino Acid Biosynthesis: Structures, Mechanisms, and Drugability. Tathyana M. Amorim Franco, et al. Biochemistry. ;56(44):5849-5865. PMC5839172, Figure 1
